Caption: Arabidopsis research has yielded groundbreaking insights into plant low-oxygen sensing, signaling, and response in both developmental and environmental contexts. A) Schematic representation of the PLANT CYSTEINE OXIDASE (PCO) branch of the N-degron pathway and its current known substrates. ATE, arginyl transferase; MetAP, methionine amino-peptidase; PRT6, proteolysis 6; oxCys, oxidized cysteine. The oxygen and possible nitric oxide (NO) positions in the pathway are shown. Oxygen is used by PCOs to oxidize amino-terminal Cys of the substrates. B) The different aspects of hypoxia. Arabidopsis studies have been instrumental in our current understanding of how plants deal with environment-induced and developmental hypoxia. Stressful hypoxia (right side panel) occurs in the roots of waterlogged plants or shoots of plants during complete submergence in turbid flood waters. Impaired gas diffusion in water also causes a rapid rise in ethylene in flooded tissues. Oxygen and ethylene sensing and signaling pathways are part of a complex molecular network essential for plant responses to abiotic stress–induced hypoxia. Nonstressful hypoxia (left side panel) corresponds to hypoxic niches that affect plant development. Soil oxygen content can vary from 3% to 15% depending on soil type, depth, and compactness, whereas SAMs maintain 3% to 6% O2. Flowering plants grow on an altitudinal range from sea level (pO2 21%) up to 6,000 meters above sea level (pO2 10%)
Paper: Translational insights into abiotic interactions: From Arabidopsis to crop plants. Adrienne H K Roeder, et al. Plant Cell. 2025 Jul;37(7). PMC12292048, F2
Pathway figure: Arabidopsis research has yielded groundbreaking insights into plant low-oxygen sensing, signaling, and response in both developmental and environmental contexts
